Monogalactosyldiacylglycerol (1-(9Z,12Z)-octadecadienoyl,2-(4Z,7Z,10Z)-hexadecatrienoyl, 18:2(9Z,12Z)/16:3(4Z,7Z,10Z)) (cpd30380) in ModelSEED biochemistry

Formed in:
- H2O + Digalactosyldiacylglycerol (1-(9Z,12Z)-octadecadienoyl,2-(4Z,7Z,10Z)-hexadecatrienoyl, 18:2(9Z,12Z)/16:3(4Z,7Z,10Z)) <=> Galactose + Monogalactosyldiacylglycerol (1-(9Z,12Z)-octadecadienoyl,2-(4Z,7Z,10Z)-hexadecatrienoyl, 18:2(9Z,12Z)/16:3(4Z,7Z,10Z)) (rxn34907)
- 4 NADPH + O2 + Oxidizedferredoxin + Monogalactosyldiacylglycerol (1-(9Z,12Z)-octadecadienoyl,2-(7Z,10Z)-hexadecadienoyl, 18:2(9Z,12Z)/16:2(7Z,10Z)) <=> 2 H2O + 4 NADP + Reducedferredoxin + Monogalactosyldiacylglycerol (1-(9Z,12Z)-octadecadienoyl,2-(4Z,7Z,10Z)-hexadecatrienoyl, 18:2(9Z,12Z)/16:3(4Z,7Z,10Z)) (rxn34969)
Consumed in:
- 4 NADPH + O2 + Oxidizedferredoxin + Monogalactosyldiacylglycerol (1-(9Z,12Z)-octadecadienoyl,2-(4Z,7Z,10Z)-hexadecatrienoyl, 18:2(9Z,12Z)/16:3(4Z,7Z,10Z)) <=> 2 H2O + 4 NADP + Reducedferredoxin + Monogalactosyldiacylglycerol (1-(9Z,12Z)-octadecadienoyl,2-(4Z,7Z,10Z,13Z)-hexadecatetraenoyl, 18:2(9Z,12Z)/16:4(4Z,7Z,10Z,13Z)) (rxn34979)
- 4 NADPH + O2 + Oxidizedferredoxin + Monogalactosyldiacylglycerol (1-(9Z,12Z)-octadecadienoyl,2-(4Z,7Z,10Z)-hexadecatrienoyl, 18:2(9Z,12Z)/16:3(4Z,7Z,10Z)) <=> 2 H2O + 4 NADP + Reducedferredoxin + Monogalactosyldiacylglycerol (1-(9Z,12Z,15Z)-octadecatrienoyl,2-(4Z,7Z,10Z)-hexadecatrienoyl, 18:3(9Z,12Z,15Z)/16:3(4Z,7Z,10Z)) (rxn34982)